Automatic matches of the figure's words to Homo sapiens gene names (unchecked): RNASEL, EIF2A, DNMT1

Caption: Possible roles of circRNAs in SLE. CircRANs may be involved in the pathogenesis of SLE by regulating various biological processes, such as DNA methylation, activation of AKT signaling pathway, and aberrant PKR activation. Furthermore, circRNAs may serve as biomarkers for the diagnosis and severity of SLE.
Paper: Current Understanding of Circular RNAs in Systemic Lupus Erythematosus. Hongjiang Liu, et al. Front Immunol. 2021;12:628872. PMC7946848, F3
Pathway figure: Possible roles of circRNAs in SLE
